SynGO synapse annotation of STX3
Organism: Homo sapiens
Type: Gene Ontology causal activity model
Rationale: Soo Hoo et al express human Stx3 in rat hippocampal neurons and examine for first time the neuronal cellular distribution of the protein by immunocytochemistry. The authors observe that stx3 is polarized to axons (costaining of axonal marker Tau), with preferential localization at axon tips shortly after adenoviral transduction. Surface expression is assessed by immunostaining using a C-terminal double myc tagged version of the overexpressed protein (tag downstream of the C-terminal transmembrane domain enabling surface detection).. Experimental description: Materials and methods: Plasmid and viral constructs Syntaxin constructs for expression in neurons were based on human Stx3 (homologous to rat Stx3A) or Stx4, which were incorporated into a modified pcDNA4-TO/myc2-His (Invitrogen) expression vector containing two carboxyl terminal myc tags followed by a His6-tag [23].
Gene products: STX3

Annotated activities:
1. activity of STX3 [PMID 27662481]
   occurs in: presynapse (part of hippocampal formation) [PMID 27662481]